UMP biosynthesis via de novo pathway in Corynebacterium aurimucosum (strain ATCC 700975 / DSM 44827 / CIP 107346 / CN-1) (Corynebacterium nigricans)

Class: Pyrimidine metabolism

Sub-pathway: (S)-dihydroorotate from bicarbonate
Step 2 of 3: Aspartate carbamoyltransferase catalytic subunit, gene pyrB (cauri_1176), UniProt C3PG15, EC 2.1.3.2
  carbamoyl phosphate + L-aspartate = N-carbamoyl-L-aspartate + phosphate + H(+) [RHEA:20013]
  Evidence for the pathway: by sequence model
